MNXR174302: glucuronate-2-sulfatase

Reaction: sulfate + Chondroitin-D-glucuronates = Chondroitin-sulfate-GlcA2S + H2O
Not balanced or not checked.
Compounds:
- sulfate (MNXM58; chebi:16189), O4S, charge -2, SMILES O=S(=O)([O-])[O-]
- Chondroitin-D-glucuronates (MNXM738277; seedM:cpd26716), C6H7O7*2, charge -1, SMILES [*]O[C@@H]1O[C@H](C(=O)[O-])[C@@H](O[*])[C@H](O)[C@H]1O
- Chondroitin-sulfate-GlcA2S (MNXM739605; seedM:cpd26721), C54H78N3O50S2*3, charge -4, SMILES [*][NH2+][C@@H](CO[C@@H]1OC[C@@H](O[C@@H]2O[C@H](CO)[C@H](O)[C@H](O[C@@H]3O[C@H](CO)[C@H](O)[C@H](O[C@@H]4O[C@H](C(=O)[O-])[C@@H](O[C@@H]5O[C@H](CO)[C@H](O)[C@H](O[C@@H]6O[C@H](C(=O)[O-])[C@@H](O[C@@H]7O[C@H](CO)[C@H](O)[C@H](OC8O[C@H](C(=O)[O-])[C@@H](O[*])[C@H](O)[C@H]8OS(=O)(=O)[O-])[C@H]7NC(C)=O)[C@H](O)[C@H]6OS(=O)(=O)[O-])[C@H]5NC(C)=O)[C@H](O)[C@H]4O)[C@H]3O)[C@H]2O)[C@H](O)[C@H]1O)C([*])=O
- H2O (WATER; mnx:WATER), H2O, charge 0, SMILES [H]O[H]
EC numbers: 3.1.6.18 (glucuronate-2-sulfatase)

The same reaction in each source database:
- ModelSEED rxn17885 (glucuronate-2-sulfatase; 3.1.6.18-RXN.c; glucurono-2-sulfatase; polysaccharide-2-O-sulfo-D-glucuronate 2-sulfohydrolase): H2O + Chondroitin-sulfate-GlcA2S = Sulfate + H+ + Chondroitin-D-glucuronates
- ModelSEED rxn17886 (glucuronate-2-sulfatase; 3.1.6.18-RXN.l; glucurono-2-sulfatase; polysaccharide-2-O-sulfo-D-glucuronate 2-sulfohydrolase): H2O + Chondroitin-sulfate-GlcA2S = Sulfate + H+ + Chondroitin-D-glucuronates
